Organism: Listeria innocua Clip11262
Source: RegPrecise 3
Regulator type: Transcription factor
Size: 5 genes in 4 operons
Method: comparative genomics reconstruction; positions are relative to the first gene's start codon

Regulated operons:
- manA. Site: ATTAGTATATACTTTT at -62 (score 4.8). Genes: manA (lin2215): Mannose-6-phosphate isomerase (EC 5.3.1.8).
- gmuR1. Site: AAATGGCTAGACATTT at -42 (score 5.6). Genes: gmuR1 (lin0901): Transcriptional regulator for glucomannan utilization, GntR family.
- gmuC. Site: AAAAGACTAGACATTT at -87 (score 5.8). Genes: gmuC (lin0900): Glucomannan-related PTS system, IIC component (EC 2.7.1.69).
- gmuD-gmuR2. Site: ATAAGTTTATACTTTT at -63 (score 4.8). Genes: gmuD (lin0583): Mannoside-phospho-beta-d-glucosidase; gmuR2 (lin0584): Transcriptional regulator for glucomannan utilization, GntR family.

Regulon: GmuR regulon
Biological process: Glucomannan utilization
Regulator family: GntR/Others
Regulator locus tag: lin0584, lin0901
Regulog: GmuR - Listeriaceae
